Reaction: 3 H(+) + dTDP-4-dehydro-2,6-dideoxy-alpha-D-glucose + NADPH = NADP(+) + dTDP-beta-D-oliose
Mass and charge balanced.
Compounds:
- H(+) (MNXM1; mnx:PROTON), H, charge 1, SMILES [H+]
- dTDP-4-dehydro-2,6-dideoxy-alpha-D-glucose (MNXM5728; chebi:84537), C16H22N2O14P2, charge -2, SMILES CC1=CN([C@H]2C[C@H](O)[C@@H](COP(=O)([O-])OP(=O)([O-])O[C@@H]3C[C@@H](O)C(=O)[C@@H](C)O3)O2)C(=O)NC1=O
- NADPH (MNXM738702; chebi:57783), C21H26N7O17P3, charge -4, SMILES NC(=O)C1=CN([C@@H]2O[C@H](COP(=O)([O-])OP(=O)([O-])OC[C@H]3O[C@@H](N4C=NC5=C4N=CN=C5N)[C@H](OP(=O)([O-])[O-])[C@@H]3O)[C@@H](O)[C@H]2O)C=CC1
- NADP(+) (MNXM5; chebi:58349), C21H25N7O17P3, charge -3, SMILES NC(=O)C1=CC=C[N+]([C@@H]2O[C@H](COP(=O)([O-])OP(=O)([O-])OC[C@H]3O[C@@H](N4C=NC5=C4N=CN=C5N)[C@H](OP(=O)([O-])[O-])[C@@H]3O)[C@@H](O)[C@H]2O)=C1
- dTDP-beta-D-oliose (MNXM8569; chebi:32338), C16H26N2O14P2, charge 0, SMILES CC1=CN([C@H]2C[C@H](O)[C@@H](COP(=O)(O)OP(=O)(O)O[C@@H]3C[C@@H](O)[C@@H](O)[C@@H](C)O3)O2)C(=O)NC1=O

The same reaction in each source database:
- MetaCyc: dTDP-alpha-D-oliose + NADP+ <= dTDP-4-dehydro-2,6-dideoxy-alpha-D-threo-hexopyranose + NADPH + H+
- ModelSEED: NADP + dTDP-beta-D-oliose = NADPH + H+ + dTDP-4-oxo-2,6-dideoxy-alpha-D-glucose

Names: dTDP-4-oxo-2,6-dideoxy-D-glucose 4-ketoreductase (dTDP-D-oliose producing); RXN-12930.c
EC numbers: 1.1.1; 1.1.1.-
Source identifiers: MetaCyc RXN-12930, ModelSEED rxn23255
MetaNetX MNXR117810
